P2RX3
Organism: Homo sapiens
Identifier: P56373
Protein name: P2X purinoceptor 3

Regulation collected from pathway and interaction resources:
- 5957 acts on P2RX3 [Guide2Pharma; PMID 12213051]

Intercellular roles and location: cell surface, extracellular, intracellular, ion channel, plasma membrane, receptor, transmembrane, transporter